Reaction: L-glutamine [side 1] + ATP [side 1] = L-glutamine [side 2] + ADP [side 1]
Not balanced or not checked. Transport between compartments.
Compounds:
- L-glutamine (MNXM37; chebi:58359), C5H10N2O3, charge 0, SMILES NC(=O)CC[C@H]([NH3+])C(=O)[O-]
- ATP (MNXM3; chebi:30616), C10H12N5O13P3, charge -4, SMILES NC1=NC=NC2=C1N=CN2[C@@H]1O[C@H](COP(=O)([O-])OP(=O)([O-])OP(=O)([O-])[O-])[C@@H](O)[C@H]1O
- ADP (MNXM40333; chebi:456216), C10H12N5O10P2, charge -3, SMILES NC1=NC=NC2=C1N=CN2[C@@H]1O[C@H](COP(=O)([O-])OP(=O)([O-])[O-])[C@@H](O)[C@H]1O

The same reaction in each source database:
- ModelSEED: ATP [inside] + Glutamine [inside] = ADP [inside] + Glutamine [outside]

Names: JM_Cre_633; JM_Cre_635

Source identifiers: ModelSEED rxn34114, ModelSEED rxn34116
MetaNetX MNXR180566
